Complex: LINC complex, SUN1-KASH6 complex
Organism: Homo sapiens
Complex Portal accession: CPX-9521
Also called: Linker of Nucleoskeleton and Cytoskeleton complex
Assembly: Hetero-15 mer

Forms immediately below the outer nuclear membrane and traverses the nuclear envelope to mechanically couple cytoskeletal and nuclear components across the nuclear envelope, allowing the transmission of force.

Properties: Forms a 9:6 complex in which three SUN1 trimers are arranged in a triangular configuration, with two distinct KASH peptides bound to each SUN1 trimer. SUN proteins cross the approximately 50 nm peri-nuclear space and the inner nuclear membrane, enabling their N-termini to bind to nuclear structures. KASH domain proteins cross the outer nuclear membrane and have large cytoplasmic extensions to enable their N-termini to bind to the cytoskeleton. Higher order assemblies allow the formation of a branched LINC complex network

Gene Ontology: cytoskeleton-nuclear membrane anchor activity (GO:0140444); meiotic nuclear membrane microtubule tethering complex (GO:0034993)

Components:
1. SUN1 (SUN domain-containing protein 1, UniProt O94901), 9 copies
2. IRAG2 (Inositol 1,4,5-triphosphate receptor associated 2, UniProt Q12912), 6 copies

PDB structures: 8B46, 8B5X, 7Z8Y
Evidence: physical interaction evidence used in manual assertion (ECO:0000353); intact:EBI-55028262
References: PMID 38291267